EC 3.4.11.9: Xaa-Pro aminopeptidase (BRENDA) (part 6 of 7)
Reaction: release of any N-terminal amino acid, including proline, that is linked to proline, even from a dipeptide or tripeptide

Molecular weight:
- 105000 Da (x * 105000, recombinant GST-fusion protein, SDS-PAGE); Solanum lycopersicum [Hauser 2001]
- 106000 Da (dimer, gel filtration); Saccharomyces cerevisiae [Singh 2019]
- 125000 Da (SDS-PAGE); Ustilago maydis [Juarez-Montiel 2014]
- 129000 Da (recombinant His-tagged enzyme, gel filtration); Aspergillus oryzae [Matsushita-Morita 2017]
- 140000 Da (X-ray crystallography); Homo sapiens [Li 2008]
- 140000 Da (approximately, gel filtration and native PAGE); Homo sapiens [Cottrell 2000a]
- 143000 Da (with 0.14 M NaCl, gel filtration); Rattus norvegicus [Harbeck 1991]
- 143268 Da (analytical ultracentrifugation); Caenorhabditis elegans [Iyer 2015]
- 157000 Da (gel filtration); Plasmodium falciparum [Ragheb 2009]
- 175000 Da (native PAGE); Streptococcus thermophilus [Giannoglou 2018]
- 200000 Da (gel filtration); Escherichia coli [Yoshimoto 1988b]
- 205000 Da (calculation from sedimentation and diffusion data); Escherichia coli [Yaron 1970]
- 208000 Da (gel giltration); Bos taurus [Vanhoof 1992]
- 210000 Da (enzyme form APP-II, gel filtration); Escherichia coli [Yoshimoto 1988a]
- 217000 Da (gel filtration); Cavia porcellus [Ryan 1992]
- 218000 Da (without NaCl, gel filtration); Rattus norvegicus [Harbeck 1991]
- 220000 Da (gel filtration); Rattus norvegicus, Streptomyces murinus [Matsumoto 1995, Arima 2008]
- 220000 Da (value depends on assay conditions, gel filtration); Rattus norvegicus [Orawski 1995]
- 230000 Da (equilibrium sedimentation); Escherichia coli [Yaron 1970, Yaron 1968]
- 240000 Da (native PAGE); Streptomyces lavendulae [Nandan 2014]
- 280000 Da (gel filtration); Sus scrofa [Hooper 1990]
- 350000 Da (enzyme form APP-I, gel filtration); Escherichia coli [Yoshimoto 1988a]
- 360000 Da (gel filtration); Bos taurus [Simmons 1992]
- 39714 Da (x * 39714, calculated); Thermococcus onnurineus NA1 [Lee 2006]
- 40000 Da (1 * 40000, SDS-PAGE); Lactococcus lactis [Mc Donnell 1997]
- 40000 Da (native PAGE, SDS-PAGE); Lactococcus lactis subsp. lactis [Stressler 2012]
- 41600 Da (gel filtration); Lactococcus lactis [Mc Donnell 1997]
- 50000 Da (4 * 50000, SDS-PAGE); Escherichia coli [Yoshimoto 1988b]
- 55000 Da (4 * 55000, SDS-PAGE); Streptomyces murinus [Arima 2008]
- 60000 Da (SDS-PAGE); Streptomyces lavendulae [Nandan 2014]
- 68000 Da (x * 71000, recombinant His-tagged fusion protein, SDS-PAGE, x * 68000, W03G9.4 protein, SDS-PAGE); Caenorhabditis elegans [Laurent 2001]
- 70000 Da (2 * 70000, X-ray crystallography); Homo sapiens [Li 2008]
- 71000 Da (2 * 71000, recombinant enzyme, SDS-PAGE); Homo sapiens [Cottrell 2000a]
- 71000 Da (x * 71000, recombinant His-tagged enzyme, SDS-PAGE); Drosophila melanogaster [Kulkarni 2002]
- 71000 Da (x * 71000, recombinant His-tagged fusion protein, SDS-PAGE, x * 68000, W03G9.4 protein, SDS-PAGE); Caenorhabditis elegans [Laurent 2001]
- 73000 Da (SDS-PAGE, mature form); Plasmodium falciparum [Ragheb 2009]
- 81500 Da (x * 81500 + x * 89000, SDS-PAGE); Cavia porcellus [Ryan 1992]
- 89000 Da (x * 81500 + x * 89000, SDS-PAGE); Cavia porcellus [Ryan 1992]
- 90000 Da (calculated from cDNA, native form); Plasmodium falciparum [Ragheb 2009]
- 90000 Da (x * 90000, SDS-PAGE); Rattus norvegicus [Orawski 1995]
- 91000 Da (x * 91000, reducing conditions, SDS-PAGE); Sus scrofa [Hooper 1990]
- 91000 Da (x * 91000, wild-type enzyme, SDS-PAGE); Sus scrofa [Cottrell 2000b]
- 95000 Da (x * 95000, reducing conditions, SDS-PAGE); Bos taurus [Simmons 1992]

pH optimum:
- 5 (substrate L-Met-L-Pro); Thermococcus onnurineus NA1 [Lee 2006]
- 6.5 (hydrolysis of Arg-Pro-Pro-Gly-Phe-Ser-Pro-Phe-Arg); Bos taurus [Simmons 1992]
- 6.5-7 (substrate Abz-L-Lys-L-Pro-L-Pro-4-nitroanilide); Thermococcus onnurineus NA1 [Lee 2006]
- 6.8-7.5 (hydrolysis of Arg-Pro-Pro); Rattus norvegicus [Orawski 1995]
- 6.9 (native protein); Ustilago maydis [Juarez-Montiel 2014]
- 7 (assay at); Streptococcus thermophilus [Giannoglou 2018]
- 7 (hydrolysis of Arg-Pro-Pro); Bos taurus [Orawski 1987]
- 7 (hydrolysis of bradykinin(1-8), 0.5 mM, in both 0.1 M Hepes buffer or 0.1 M potassium phosphate buffer); Rattus norvegicus [Orawski 1995]
- 7 (recombinant protein); Ustilago maydis [Juarez-Montiel 2014]
- 7 (wild-type and mutant R404A); Escherichia coli [Jao 2006]
- 7-8 (with substrate bradykinin); Caenorhabditis elegans [Laurent 2001]
- 7.5; Saccharomyces cerevisiae, Bos taurus, Synechocystis sp. PCC 6803 [Achstetter 1983, Simmons 1992, Vanhoof 1992, Baik 2018]
- 7.5 (assay at); Solanum lycopersicum, Plasmodium falciparum, Saccharomyces cerevisiae, Homo sapiens [Hauser 2001, Ragheb 2009, Singh 2019, Chang 2018]
- 7.6 (with substrate substance P); Drosophila melanogaster [Kulkarni 2002]
- 7.6-8 (hydrolysis of Arg-Pro-Pro, Ala-Pro or Tyr-Pro-Leu-Gly-NH2); Rattus norvegicus [Harbeck 1991]
- 7.8; Escherichia coli [Fleminger 1982]
- 8; Toxoplasma gondii [Yang 2016]
- 8 (6 mM imidazole buffer, Arg-Pro-Pro as substrate); Rattus norvegicus [Orawski 1995]
- 8 (assay at); Plasmodium falciparum, Caenorhabditis elegans, Escherichia coli, Deinococcus radiodurans, Mycobacterium tuberculosis [Drinkwater 2016, Iyer 2015, Are 2018]
- 8 (enzyme form APP-I); Escherichia coli [Yoshimoto 1988a]
- 8-8.2; Rattus norvegicus [Matsumoto 1995]
- 8.2 (recombinant enzyme expressed in Escherichia coli); Homo sapiens [Cottrell 2000a]
- 8.5; Escherichia coli, Lactococcus lactis [Yoshimoto 1988b, Mc Donnell 1997]
- 8.5-9; Aspergillus oryzae [Matsushita-Morita 2017]
- 8.6; Escherichia coli [Yaron 1970]
- 9 (11 mM imidazole buffer, hydrolysis of Arg-Pro-Pro); Rattus norvegicus [Orawski 1995]
- 9 (enzyme form APP-II); Escherichia coli [Yoshimoto 1988a]

pH range:
- 6.5-10 (about 40% of maximal activity at pH 6.5-10); Bos taurus [Vanhoof 1992]
- 6.5-8; Streptomyces murinus [Arima 2008]
- 6.5-8.5 (activity range, profile overview); Synechocystis sp. PCC 6803 [Baik 2018]
- 7-12 (activity range, recombinant enzyme); Aspergillus oryzae [Matsushita-Morita 2017]
- 7-7.5; Lactococcus lactis subsp. lactis [Stressler 2012]
- 7.2-8; Drosophila melanogaster [Kulkarni 2002]
- 7.9-9.5 (about 30% of maximal activity at pH 7.9 and at pH 9.5); Rattus norvegicus [Matsumoto 1995]

Temperature optimum:
- activation of the enzyme is observed after processing at 100-200 MPa and 20-30°C, kinetic analysis, overview; Streptococcus thermophilus [Giannoglou 2018]
- 100 °C; Thermococcus onnurineus NA1 [Lee 2006]
- 25 °C (assay at); Caenorhabditis elegans [Iyer 2015]
- 30 °C (assay at); Streptococcus thermophilus [Giannoglou 2018]
- 30-32 °C; Synechocystis sp. PCC 6803 [Baik 2018]
- 35 °C (assay at); Caenorhabditis elegans [Laurent 2001]
- 37 °C (assay at); Homo sapiens, Sus scrofa, Drosophila melanogaster, Plasmodium falciparum, Toxoplasma gondii [Cottrell 2000a, Cottrell 2000b, Kulkarni 2002, Ragheb 2009, Drinkwater 2016, Yang 2016, Chang 2018]
- 40 °C (assay at); Saccharomyces cerevisiae [Singh 2019]
- 40 °C (recombinant protein); Ustilago maydis [Juarez-Montiel 2014]
- 41 °C (enzyme form APP-II); Escherichia coli [Yoshimoto 1988a]
- 46-49 °C; Bos taurus [Vanhoof 1992]
- 50 °C; Aspergillus oryzae [Matsushita-Morita 2017]
- 55 °C (assay at); Escherichia coli, Deinococcus radiodurans, Mycobacterium tuberculosis [Are 2018]
- 55 °C (enzyme form APP-I); Escherichia coli [Yoshimoto 1988a]

Temperature range:
- 15-55 °C (70% of maximal activity at 15°C, 20% at 50°C, recombinant enzyme, profile overview); Synechocystis sp. PCC 6803 [Baik 2018]
- 30-40 °C; Streptomyces murinus [Arima 2008]
- 40 °C (less than 10% of maximum activity); Thermococcus onnurineus NA1 [Lee 2006]
- 50 °C (less than 10% of maximum activity); Thermococcus onnurineus NA1 [Lee 2006]
- 50-60 °C; Lactococcus lactis subsp. lactis [Stressler 2012]

pH stability:
- 10 (stable, enzyme form APP-I); Escherichia coli [Yoshimoto 1988a]
- 4-11 (purified recombinant enzyme, stable at. The enzyme maintains activity after incubation at pH 3.5 -12.0, pretreatment between pH 4.0 and pH 7.5 or between pH 8.5 and pH 11.0 results in enzyme activity above 100% of control, in particular at pH 4.0-5.5 about 4-5fold); Aspergillus oryzae [Matsushita-Morita 2017]
- 4.5-7 (polyethylene glycol 20000 improves stability in the pH-range 4.5-7.0); Rattus norvegicus [Orawski 1995]
- 5-7.5 (high stability at 37°C); Plasmodium falciparum [Ragheb 2009]
- 5-9; Streptomyces murinus [Arima 2008]
- 5.5 (human cytosolic APP1 is unstable and forms a high molecular weight aggregate at acidic pH); Homo sapiens [Ragheb 2009]
- 7-10.5 (optimal stability); Rattus norvegicus [Orawski 1995]
- 8 (50°C, 30 min, 50% loss of activity); Escherichia coli [Yoshimoto 1988b]
- 8 (50°C, 30 min, 50% loss of activity of enzyme form APP-I, 60°C, 50% loss of activity of enzyme form APP-II); Escherichia coli [Yoshimoto 1988a]
- 8-11 (37°C, 2 h, maximal stability); Bos taurus [Simmons 1992]
- 8-9 (stable); Escherichia coli [Yoshimoto 1988b]
- 8-9 (stable, enzyme form APP-II); Escherichia coli [Yoshimoto 1988a]
- 8.5-10 (at 37°C, 2 h, most stable at); Rattus norvegicus [Orawski 1995]

Thermal stability:
- thermal stability of wild-type and mutant hcAMPPs, overview; Homo sapiens [Chang 2018]
- 20-50 °C (purified recombinant enzyme, stable up to, inactivation at 60°C); Aspergillus oryzae [Matsushita-Morita 2017]
- 32 °C (stable up to); Streptomyces murinus [Arima 2008]
- 37 °C (pH 7.8, graduall loss of activity); Rattus norvegicus [Harbeck 1991]
- 37 °C (reasonable stability at 0°C, 20°C and 37°C over 15 days); Lactococcus lactis subsp. lactis [Stressler 2012]
- 45 °C (pH 7.8, rapid denaturation above); Rattus norvegicus [Harbeck 1991]
- 5-40 °C (stable for 60 min); Ustilago maydis [Juarez-Montiel 2014]
- 50 °C (enzyme retains 50% of activity after 30 min of incubation); Streptomyces lavendulae [Nandan 2014]
- 50 °C (pH 8.0, 30 min, 50% loss of activity); Escherichia coli [Yoshimoto 1988b]
- 50 °C (pH 8.0, 30 min, 50% loss of activity of enzyme form APP-I); Escherichia coli [Yoshimoto 1988a]
- 50-60 °C (stable); Rattus norvegicus [Matsumoto 1995]
- 55 °C (pH 6.8, 30 min, 0.1 M potassium phosphate buffer, stable up to); Rattus norvegicus [Orawski 1995]
- 60 °C (pH 6.8, 30 min, stable up to); Bos taurus [Simmons 1992]
- 60 °C (pH 8.0, 30 min, 50% loss of activity of enzyme form APP-II); Escherichia coli [Yoshimoto 1988a]
- 70-75 °C (pH 6.8, 30 min, complete loss of activity); Rattus norvegicus [Orawski 1995]
- 75 °C (pH 6.8, 30 min, complete loss of activity); Bos taurus [Simmons 1992]
- 80 °C (half-life above 100 min); Thermococcus onnurineus NA1 [Lee 2006]
- 90 °C (half-life 90°C); Thermococcus onnurineus NA1 [Lee 2006]

Stability:
- complete loss of activity after dialysis; Neisseria gonorrhoeae [Chen 1980]
- loss of activity after lyophilization; Escherichia coli [Yaron 1970]
- polyethylene glycol 20000 improves stability in the pH-range 4.5-7.0; Rattus norvegicus [Orawski 1995]

Storage:
- -20°C to 4°C, 0.5 mg/ml recombinant GST-fusion enzyme, several weeks without significant loss of activity; Solanum lycopersicum [Hauser 2001]
- -20°C, pH 6.8, stable for at least 1 month; Bos taurus [Simmons 1992]
- 4°C, bicine buffer, pH 7.8, 1 mM dithiothreitol, 1 mM MnCl2, stable for several weeks; Rattus norvegicus [Harbeck 1991]

Crystal structure:
- 8 mg/ml purified recombinant enzyme in Tris, pH 8.5, hanging drop vapour diffusion method, 0.003 ml mixed with 0.002 ml reservoir solution containing 25% PEG 4000, 0.1 M Tris-HCl, pH 8.0, 0.2 M sodium acetate, and 1 mM MnCl2, 1 month at 4°C, cryoprotectant is 2-methyl-2,4-pentanediol, X-ray diffraction structure determination and analysis at 2.4 A resolution, modeling; Escherichia coli [Graham 2003]
- hanging drop vapour diffusion method, using 20% (v/v) polyethylene glycol 400, 0.15 M CaCl2, and 100 mM HEPES (pH 7.5); Homo sapiens [Li 2008]
- in complex with inhibitor apstatin; Escherichia coli [Graham 2004]
- Mn(II)-form of enzyme and substituted with Mg2+, Zn2+, Ca2+, Na+ and apo-enzyme in complex with L-Val-L-Pro-L-Leu; Escherichia coli [Graham 2005]
- mutants E383A, H361A and H243A in complex with substrate L-Val-L-Pro-L-Leu. Substrate interacts with one of the active site metal ions via its terminal amino group; Escherichia coli [Graham 2008]
- mutants H243A, D260A, D271A, H350A, H354A, H361A, E383A; Escherichia coli [Graham 2006]
- oil microbatch method; Saccharomyces cerevisiae [Singh 2019]
- purified recombinant enzyme PfAPP both unliganded and in complex with inhibitor apstatin, hanging drop vapor diffusion method, mixing of 2:1 vl/v ratio of 6 mg/ml protein solution with reservoir containing 40-50% 2-methyl-2,4-pentanediol, and 0.1 M sodium cacodylate, pH 5.6-6.2, 3-7 days, X-ray diffraction structure determination and analysis at 2.30-2.35 A resolution. Crystals of the apstatin:PfAPP complex are obtained by soaking unliganded crystals in mother liquor supplemented with 2 mM apstatin for 1 h. For the unliganded PfAPP structure, the molecular replacement search model is prepared from the structure of human APP1 (PDB ID 3CTZ); Plasmodium falciparum [Drinkwater 2016]
- purified recombinant enzyme, mixing of 0.002 ml of about 15 mg/ml protein in 20 mM Tris-HCl pH 8.0, 200 mM NaCl, with 0.002 ml crystallization solution containing 0.1 M phospho-citrate, pH 4.6, 0.2 M NaCl, and 22% PEG 8000, X-ray diffraction structure determination and analysis at 1.8 A resolution, molecular replacement using the putative prolidase from Telmatobius sibiricus (PDB ID: 4FKC) as template; Deinococcus radiodurans [Are 2018]
- purified recombinant enzyme, mixing of 0.002 ml of about 15 mg/ml protein in 20 mM Tris-HCl pH 8.0, 200 mM NaCl, with 0.002 ml of crystallization solution containing 1.4 M trisodium citrate, 0.1 M sodium cacodylate, pH 6.5, 10% glycerol, and 0.5 mM ZnCl2, X-ray diffraction structure determination and analysis at 2.6 A resolution, molecular replacement using the putative prolidase from Telmatobius sibiricus (PDB ID: 4FKC) as template; Escherichia coli [Are 2018]
- purified recombinant enzyme, X-ray diffraction structure determination and analysis at 1.78-1.85 A resolution; Pseudomonas aeruginosa [Peng 2017]
- purified recombinant His-tagged enzyme by sitting drop vapour diffusion method, crystallization buffer containing 17.5% PEG 3350, 0.1 M bis-tris propane, pH 8.5, and 0.2 M sodium malonate is mixed with an equal volume of 3 mg/ml protein in 10 mM Tris/HCl, pH 8.0, and 150 mM NaCl,16°C, X-ray diffraction structure determination and analysis at 1.93 A resolution; Caenorhabditis elegans [Iyer 2015]
- purified recombinant His6-tagged enzyme, microbatch crystallization method, mixing of 0.001 ml of 10 mg/ml protein in 20 mM Tris-HCl, pH 8.0, with 0.001 ml of crstallization solution containing 30% v/v PEG400, 0.1 M sodium acetate, 0.2 M calcium acetate, pH 4.5, the pH is adjusted to pH 5.8 with acetic acid, X-ray diffraction structure determination and analysis at 3.4 A, molecular replacement based on the structure of human prolidase (PDB ID 2IW2); Trichomonas vaginalis [Arreola 2018]
- XPD43 is crystallized to 1.83 A resolution using the microbatch-under-oil technique; Xanthomonas campestris [Kumar 2014]

Cloning:
- cloned in Escherichia coli; Danio rerio, Homo sapiens [OToole 2010]
- cloning, DNA and amino acid sequence determination and analysis, and functional expression of open reading frame W03H9.4 from EST yk91g4 in Caenorhabditis elegans as GFP-fusion protein and as His-tagged enzyme in Escherichia coli; Caenorhabditis elegans [Laurent 2001]
- DNA and amino acid sequence determination and analysis, expression as His-tagged enzyme in Escherichia coli; Drosophila melanogaster [Kulkarni 2002]
- DNA and amino acid sequence determination and analysis, expression in Escherichia coli BL21(DE3) as His-tagged enzyme, and in COS-1 cells; Homo sapiens [Cottrell 2000a]
- expressed in Escherichia coli as a His-tagged fusion protein; Xanthomonas campestris, Lactococcus lactis subsp. lactis, Streptomyces lavendulae [Kumar 2014, Stressler 2012, Nandan 2014]
- expressed in Escherichia coli BL21(DE3) cells; Homo sapiens [Li 2008]
- expressed in Pichia pastoris; Ustilago maydis [Juarez-Montiel 2014]
- expressed in Streptomyces lividans using the pTONA5a plasmid; Streptomyces murinus [Hatanaka 2008]
- expression as a fusion with the yellow fluorescent protein allele Citrine or with hemagglutinin tag in Plasmodium falciparum; Plasmodium falciparum [Dalal 2007]
- expression in Escherichia coli; Streptomyces lividans, Streptomyces murinus [Arima 2008]
- expression in Escherichia coli BL21(DE3). Full-length Icp55 construct can not be expressed in the soluble fraction. Two truncated versions, Icp55t1 with 42 amino acid N-terminal truncation and Icp55t2 with 57 amino acid N-terminal truncation, are successfully expressed in soluble forms. All activity assays for Icp55 are reported for Icp55t1 construct; Saccharomyces cerevisiae [Singh 2019]
- gene ampp, recombinant expression of C-terminally His6-tagged enzyme in Escherichia coli strain BL21; Aspergillus oryzae [Matsushita-Morita 2017]
- gene LeAPP1, DNA and amino acid sequence determination and analysis; Solanum lycopersicum [Hauser 2001]
- gene LeAPP2, DNA and amino acid sequence determination and analysis, expression in Escherichia coli in N-terminal fusion with GST, a mutant form lacking 11 amino acids from the N-terminus is not active; Solanum lycopersicum [Hauser 2001]
- gene pepP, sequence comparisons, recombinant expression of His-tagged enzyme in Escherichia coli strain BL21(DE3); Pseudomonas aeruginosa [Peng 2017]
- gene sll0136, DNA and amino acid sequence determination and analysis, phylogenetic analysis, recombinant expression of GST-tagged enzyme in Escherichia coli strain BL21(DE3)pLysS; Synechocystis sp. PCC 6803 [Baik 2018]
- gene TgApp, recombinant expression of GST-tagged enzyme in Escherichia coli strain BL21; Toxoplasma gondii [Yang 2016]
- gene XPNPEP-1, quantitative enzyme expression analysis; Homo sapiens [Drendel 2017]
- gene XPNPEP-2, quantitative enzyme expression analysis; Homo sapiens [Drendel 2017]
- gene XPNPEP1, recombinant expression of wild-type and mutant cytosolic aminopeptidases P (hcAMPP, residues M1 to H623), with a thrombin-cleavable N-terminal His-tag in Escherichia coli strain Rosetta (DE3); Homo sapiens [Chang 2018]
- overexpression in Escherichia coli; Escherichia coli [Graham 2003]
- recombinant expression in Escherichia coli as a His-tagged fusion protein; Plasmodium falciparum [Ragheb 2009]
- recombinant expression of C-terminally His6-tagged enzyme in Escherichia coli strain BL21(DE3); Plasmodium falciparum [Drinkwater 2016]
- recombinant expression of His-tagged enzyme in Escherichia coli strain BL21 Star (DE3); Caenorhabditis elegans [Iyer 2015]
- recombinant expression of the His-tagged enzyme in Escherichia coli strain BL21(DE3) pLysS; Escherichia coli [Are 2018]
- recombinant expression of wild-type and mutant His-tagged enzyme in Escherichia coli strain BL21(DE3) pLysS; Deinococcus radiodurans [Are 2018]
- sequence comparisons and phylogenetic analysis, recombinant expression of His6-tagged enzyme in Escherichia coli; Trichomonas vaginalis [Arreola 2018]
- transient expression of wild-type and mutants in COS-1 cells; Sus scrofa [Cottrell 2000b]

Purification:
- immunoaffinity purification; Sus scrofa [Lloyd 1993]
- native enzyme by anion exchange chromatography, ultrafiltration, gel filtration, and hydroxyapatite chromatography, to homogeneity; Streptococcus thermophilus [Giannoglou 2018]
- Ni-NTA affinity chromatography; Ustilago maydis [Juarez-Montiel 2014]
- Ni-NTA resin column chromatography and Hitrap Q HP affinity column chromatography; Homo sapiens [Li 2008]
- partial; Escherichia coli, Homo sapiens [Yoshimoto 1988a, Fleminger 1982]
- recombinant C-terminally His6-tagged enzyme from Escherichia coli strain BL21 by nickel affinity chromatography, gel filtration, and dialysis; Aspergillus oryzae [Matsushita-Morita 2017]
- recombinant C-terminally His6-tagged enzyme from Escherichia coli strain BL21(DE3) by nickel affinity chromatography and gel filtration; Plasmodium falciparum [Drinkwater 2016]
- recombinant enzyme from Escherichia coli; Escherichia coli [Graham 2003]
- recombinant GST-tagged enzyme from Escherichia coli strain BL21 by glutathione affinity chromatography; Toxoplasma gondii [Yang 2016]
- recombinant GST-tagged enzyme from Escherichia coli strain BL21(DE3)pLysS by glutathione affinity chromatography, tag cleavage through enterokinase, followed by another step of glutathione affinity chromatography for tag removal; Synechocystis sp. PCC 6803 [Baik 2018]
- recombinant His-tagged enzyme from Ecscherichia coli; Homo sapiens [Cottrell 2000a]
- recombinant His-tagged enzyme from Escherichia coli; Caenorhabditis elegans, Drosophila melanogaster [Laurent 2001, Kulkarni 2002]
- recombinant His-tagged enzyme from Escherichia coli by nickel affinity chromatography, tag cleavage by TEV protease, dialysis, and gel filtration; Escherichia coli [Are 2018]
- recombinant His-tagged enzyme from Escherichia coli strain BL21 star (DE3) by affinity chromatography and gel filtration; Caenorhabditis elegans [Iyer 2015]
- recombinant His-tagged enzyme from Escherichia coli strain strain BL21(DE3); Pseudomonas aeruginosa [Peng 2017]
- recombinant His-tagged wild-type and mutant cytosolic isozymes from Escherichia coli strain Rosetta (DE3) by nickel affinity chromatography and ultrafiltration; Homo sapiens [Chang 2018]
- recombinant His6-tagged enzyme from Escherichia coli by nickel affinity chromatography and ultrafiltration; Trichomonas vaginalis [Arreola 2018]
- recombinant isozyme APP2 from Escherichia coli; Solanum lycopersicum [Hauser 2001]
- recombinant wild-type and mutant His-tagged enzyme from Escherichia coli by nickel affinity chromatography, tag cleavage by TEV protease, dialysis, and gel filtration; Deinococcus radiodurans [Are 2018]
- using a Ni2+-charged His-Trap column; Plasmodium falciparum [Ragheb 2009]
- using His-tag affinity chromatography and desalting; Lactococcus lactis subsp. lactis [Stressler 2012]
- using Ni-NTA chromatography; Xanthomonas campestris, Streptomyces lavendulae [Kumar 2014, Nandan 2014]

References:
[Chen 1980] Chen, K.C.S.; Buchanan, T.M. Hydrolases from Neisseria gonorrhoeae. The study of gonocosin, an aminopeptidase-P, a proline iminopeptidase, and an asparaginase (1980), J. Biol. Chem., 255, 1704-1710.
[Yoshimoto 1988a] Yoshimoto, T.; Murayama, N.; Tsuru, D. A novel assay method for aminopeptidase P and partial purification of two types of the enzyme in Escherichia coli (1988), Agric. Biol. Chem., 52, 1957-1963.
[Yoshimoto 1988b] Yoshimoto, T.; Murayama, N.; Honda, T.; Tone, H.; Tsuru, D. Cloning and expression of aminopeptidase P gene from Escherichia coli HB101 and characterization of expressed enzyme (1988), J. Biochem., 104, 93-97.
[Ryan 1992] Ryan, J.W.; Valido, F.; Berryer, P.; Chung, A.Y.K.; Ripka, J.E. Purification and characterization of guinea pig serum aminoacylproline hydrolase (aminopeptidase P) (1992), Biochim. Biophys. Acta, 1119, 140-147.
[Achstetter 1983] Achstetter, T.; Ehmann, C.; Wolf, D.H. Proteolysis in eucaryotic cells: aminopeptidases and dipeptidyl aminopeptidases of yeast revisited (1983), Arch. Biochem. Biophys., 226, 292-305.
[Mc Donnell 1997] Mc Donnell, M.; Fitzgerald, R.; Fhaolain, I.N.; Jennings, P.V.; O'Cuinn, G. Purification and characterization of aminopeptidase P from Lactococcus lactis subsp. cremoris (1997), J. Dairy Res., 64, 399-407.
[Yaron 1970] Yaron, A.; Berger, A. Aminopeptidase-P (1970), Methods Enzymol., 19, 521-534.
[Yaron 1968] Yaron, A.; Mlynar, D. Aminopeptidase-P (1968), Biochem. Biophys. Res. Commun., 32, 658-663.
[Fleminger 1982] Fleminger, G.; Carmel, A.; Goldenberg, D.; Yaron, A. Fluorogenic substrates for bacterial aminopeptidase P and its analogs detected in human serum and calf lung (1982), Eur. J. Biochem., 125, 609-615.
[Orawski 1995] Orawski, A.T.; Simmons, W.H. Purification and properties of membrane-bound aminopeptidase P from rat lung (1995), Biochemistry, 34, 11227-11236.
[Hooper 1990] Hooper, N.M.; Hryszko, J.; Turner, A.J. Purification and characterization of pig kidney aminopeptidase P. A glycosyl-phosphatidylinositol-anchored ectoenzyme (1990), Biochem. J., 267, 509-515.
[Simmons 1992] Simmons, W.H.; Orawski, A.T. Membrane-bound aminopeptidase P from bovine lung. Its purification, properties, and degradation of bradykinin (1992), J. Biol. Chem., 267, 4897-4903.
[Harbeck 1991] Harbeck, H.T.; Mentlein, R. Aminopeptidase P from rat brain. Purification and action on bioactive peptides (1991), Eur. J. Biochem., 198, 451-458.
[Orawski 1987] Orawski, A.T.; Susz, J.P.; Simmons, W.H. Aminopeptidase P from bovine lung: solubilization, properties, and potential role in bradykinin degradation (1987), Mol. Cell. Biochem., 75, 123-132.
[Lloyd 1993] Lloyd, G.S.; Habgood, N.T.; Hooper, N.M.; Turner, A.J. Aminopeptidase P: immunoaffinity purification and molecular characterisation (1993), Biochem. Soc. Trans., 236S, 21.
[Vanhoof 1992] Vanhoof, G.; de Block, J.; de Meester, I.; Scharpe, S.; de Potter, W.P. Localization and characterization of aminopeptidase P in bovine adrenal medulla (1992), Neurochem. Int., 21, 203-208.
[Matsumoto 1995] Matsumoto, H.; Erickson, R.H.; Kim, Y.S. Localization and characterization of rat small intestinal aminopeptidase P and its role in prolyl peptide digestion (1995), J. Nutr. Biochem., 6, 104-110.
[Graham 2003] Graham, S.C.; Lee, M.; Freeman, H.C.; Guss, J.M. An orthorhombic form of Escherichia coli aminopeptidase P at 2.4 A resolution (2003), Acta Crystallogr. Sect. D, 59, 897-902.
[Cottrell 2000a] Cottrell, G.S.; Hooper, N.M.; Turner, A.J. Cloning, expression, and characterization of human cytosolic aminopeptidase P: a single manganese(II)-dependent enzyme (2000), Biochemistry, 39, 15121-15128.
[Cottrell 2000b] Cottrell, G.S.; Hyde, R.J.; Lim, J.; Parsons, M.R.; Hooper, N.M.; Turner, A.J. Identification of critical residues in the active site of porcine membrane-bound aminopeptidase P (2000), Biochemistry, 39, 15129-15135.
[Laurent 2001] Laurent, V.; Brooks, D.R.; Coates, D.; Isaac, R.E. Functional expression and characterization of the cytoplasmic aminopeptidase P of Caenorhabditis elegans (2001), Eur. J. Biochem., 268, 5430-5438.
[Kulkarni 2002] Kulkarni, G.V.; Deobagkar, D.D. A cytosolic form of aminopeptidase P from Drosophila melanogaster: molecular cloning and characterization (2002), J. Biochem., 131, 445-452.
[Hauser 2001] Hauser, F.; Strassner, J.; Schaller, A. Cloning, expression, and characterization of tomato (Lycopersicon esculentum) aminopeptidase P (2001), J. Biol. Chem., 276, 31732-31737.
[Graham 2004] Graham, S.C.; Maher, M.J.; Simmons, W.H.; Freeman, H.C.; Guss, J.M. Structure of Escherichia coli aminopeptidase P in complex with the inhibitor apstatin (2004), Acta Crystallogr. Sect. D, D60, 1770-1779.
[Lee 2006] Lee, H.S.; Kim, Y.J.; Bae, S.S.; Jeon, J.H.; Lim, J.K.; Jeong, B.C.; Kang, S.G.; Lee, J.H. Cloning, expression, and characterization of aminopeptidase P from the hyperthermophilic archaeon Thermococcus sp. strain NA1 (2006), Appl. Environ. Microbiol., 72, 1886-1890.
[Graham 2005] Graham, S.C.; Bond, C.S.; Freeman, H.C.; Guss, J.M. Structural and functional implications of metal ion selection in aminopeptidase P, a metalloprotease with a dinuclear metal center (2005), Biochemistry, 44, 13820-13836.
[Jao 2006] Jao, S.C.; Huang, L.F.; Hwang, S.M.; Li, W.S. Tyrosine 387 and arginine 404 are critical in the hydrolytic mechanism of Escherichia coli aminopeptidase P (2006), Biochemistry, 45, 1547-1553.
[Graham 2006] Graham, S.C.; Lilley, P.E.; Lee, M.; Schaeffer, P.M.; Kralicek, A.V.; Dixon, N.E.; Guss, J.M. Kinetic and crystallographic analysis of mutant Escherichia coli aminopeptidase P: insights into substrate recognition and the mechanism of catalysis (2006), Biochemistry, 45, 964-975.
[Graham 2008] Graham, S.C.; Guss, J.M. Complexes of mutants of Escherichia coli aminopeptidase P and the tripeptide substrate ValProLeu (2008), Arch. Biochem. Biophys., 469, 200-208.
[Dalal 2007] Dalal, S.; Klemba, M. Roles for two aminopeptidases in vacuolar hemoglobin catabolism in Plasmodium falciparum (2007), J. Biol. Chem., 282, 35978-35987.
[Arima 2008] Arima, J.; Uesugi, Y.; Iwabuchi, M.; Hatanaka, T. Streptomyces aminopeptidase P: biochemical characterization and insight into the roles of its N-terminal domain (2008), Protein Eng. Des. Sel., 21, 45-53.
[Li 2008] Li, X.; Lou, Z.; Li, X.; Zhou, W.; Ma, M.; Cao, Y.; Geng, Y.; Bartlam, M.; Zhang, X.C.; Rao, Z. Structure of human cytosolic X-prolyl aminopeptidase: a double Mn(II)-dependent dimeric enzyme with a novel three-domain subunit (2008), J. Biol. Chem., 283, 22858-22866.
[Hatanaka 2008] Hatanaka, T.; Onaka, H.; Arima, J.; Uraji, M.; Uesugi, Y.; Usuki, H.; Nishimoto, Y.; Iwabuchi, M. pTONA5: a hyperexpression vector in Streptomycetes (2008), Protein Expr. Purif., 62, 244-248.
[Ragheb 2009] Ragheb, D.; Bompiani, K.; Dalal, S.; Klemba, M. Evidence for catalytic roles for Plasmodium falciparum aminopeptidase P in the food vacuole and cytosol (2009), J. Biol. Chem., 284, 24806-24815.
[OToole 2010] OToole, J.F.; Liu, Y.; Davis, E.E.; Westlake, C.J.; Attanasio, M.; Otto, E.A.; Seelow, D.; Nurnberg, G.; Becker, C.; Nuutinen, M.; Kaerppae, M.; Ignatius, J.; Uusimaa, J.; Pakanen, S.; Jaakkola, E.; van den Heuvel, L.P.; Fehrenbach, H.; Wiggins, R.; Goyal, M.; Zhou, W.; Wolf, M.T.; Wise, E.; Helou, J.; A, A.l. Individuals with mutations in XPNPEP3, which encodes a mitochondrial protein, develop a nephronophthisis-like nephropathy (2010), J. Clin. Invest., 120, 791-802.
[Kumar 2014] Kumar, A.; Are, V.; Ghosh, B.; Agrawal, U.; Jamdar, S.; Makde, R.; Sharma, S. Crystallization and preliminary X-ray diffraction analysis of Xaa-Pro dipeptidase from Xanthomonas campestris (2014), Acta Crystallogr. Sect. F, 70, 1268-1271.
[Stressler 2012] Stressler, T.; Eisele, T.; Schlayer, M.; Fischer, L. Production, active staining and gas chromatography assay analysis of recombinant aminopeptidase P from Lactococcus lactis ssp. lactis DSM 20481 (2012), AMB Express, 2, 39.
[Juarez-Montiel 2014] Juarez-Montiel, M.; Ibarra, J.A.; Chavez-Camarillo, G.; Hernandez-Rodriguez, C.; Villa-Tanaca, L. Molecular cloning and heterologous expression in Pichia pastoris of X-prolyl-dipeptidyl aminopeptidase from basidiomycete Ustilago maydis (2014), Appl. Biochem. Biotechnol., 172, 2530-2539.
[Nandan 2014] Nandan, A.S.; Nampoothiri, K.M. Unveiling aminopeptidase P from Streptomyces lavendulae: molecular cloning, expression and biochemical characterization (2014), Enzyme Microb. Technol., 55, 7-13.
[Drinkwater 2016] Drinkwater, N.; Sivaraman, K.K.; Bamert, R.S.; Rut, W.; Mohamed, K.; Vinh, N.B.; Scammells, P.J.; Drag, M.; McGowan, S. Structure and substrate fingerprint of aminopeptidase P from Plasmodium falciparum (2016), Biochem. J., 473, 3189-3204 .
[Baik 2018] Baik, A.S.; Mironov, K.S.; Arkhipov, D.V.; Piotrovskii, M.S.; Pojidaeva, E.S. Characterization of aminopeptidase P from the unicellular cyanobacterium Synechocystis sp. PCC6803 (2018), Dokl. Biochem. Biophys., 481, 190-194 .
[Singh 2019] Singh, R.; Goyal, V.D.; Kumar, A.; Sabharwal, N.S.; Makde, R.D. Crystal structures and biochemical analyses of intermediate cleavage peptidase role of dynamics in enzymatic function (2019), FEBS Lett., 593, 443-454 .
[Iyer 2015] Iyer, S.; La-Borde, P.J.; Payne, K.A.; Parsons, M.R.; Turner, A.J.; Isaac, R.E.; Acharya, K.R. Crystal structure of X-prolyl aminopeptidase from Caenorhabditis elegans A cytosolic enzyme with a di-nuclear active site (2015), FEBS open bio, 5, 292-302 .
[Giannoglou 2018] Giannoglou, M.; Alexandrakis, Z.; Stavros, P.; Katsaros, G.; Katapodis, P.; Nounesis, G.; Taoukis, P. Effect of high pressure on structural modifications and enzymatic activity of a purified X-prolyl dipeptidyl aminopeptidase from Streptococcus thermophilus (2018), Food Chem., 248, 304-311 .
[Peng 2017] Peng, C.T.; Liu, L.; Li, C.C.; He, L.H.; Li, T.; Shen, Y.L.; Gao, C.; Wang, N.Y.; Xia, Y.; Zhu, Y.B.; Song, Y.J.; Lei, Q.; Yu, L.T.; Bao, R. Structure-function relationship of aminopeptidase P from Pseudomonas aeruginosa (2017), Front. Microbiol., 8, 2385 .
[Matsushita-Morita 2017] Matsushita-Morita, M.; Tada, S.; Suzuki, S.; Hattori, R.; Kusumoto, K.I. Enzymatic characterization of a novel Xaa-Pro aminopeptidase XpmA from Aspergillus oryzae expressed in Escherichia coli (2017), J. Biosci. Bioeng., 124, 534-541 .
[Arreola 2018] Arreola, R.; Villalpando, J.L.; Puente-Rivera, J.; Morales-Montor, J.; Rudino-Pinera, E.; Alvarez-Sanchez, M.E. Trichomonas vaginalis metalloproteinase TvMP50 is a monomeric aminopeptidase P-like enzyme (2018), Mol. Biotechnol., 60, 563-575 .
[Drendel 2017] Drendel, V.; Heckelmann, B.; Chen, C.Y.; Weisser, J.; Espadas, G.; Schell, C.; Sabido, E.; Werner, M.; Jilg, C.A.; Schilling, O. Proteome profiling of clear cell renal cell carcinoma in von Hippel-Lindau patients highlights upregulation of Xaa-Pro aminopeptidase-1, an anti-proliferative and anti-migratory exoprotease (2017), Oncotarget, 8, 100066-100078 .
[Yang 2016] Yang, M.; Zheng, J.; Jia, H.; Song, M. Functional characterization of X-prolyl aminopeptidase from Toxoplasma gondii (2016), Parasitology, 143, 1443-1449 .
[Chang 2018] Chang, H.C.; Kung, C.C.; Chang, T.T.; Jao, S.C.; Hsu, Y.T.; Li, W.S. Investigation of the proton relay system operative in human cystosolic aminopeptidase P (2018), PLoS ONE, 13, e0190816 .
[Are 2018] Are, V.; Kumar, A.; Goyal, V.; Gotad, S.; Ghosh, B.; Gadre, R.; Jamdar, S.; Makde, R. Structures and activities of widely conserved small prokaryotic aminopeptidases-P clarify classification of M24B peptidases (2018), Proteins, 87, 212-225 .